Organism: Homo sapiens
EC: 3.1.26.4
Location: Nucleus (Probable)
General function: Involved in nucleic acid binding
Specific function: Catalytic subunit of RNase HII, an endonuclease that specifically degrades the RNA of RNA:DNA hybrids. Participates in DNA replication, possibly by mediating the removal of lagging- strand Okazaki fragment RNA primers during DNA replication. Mediates the excision of single ribonucleotides from DNA:RNA duplexes
Domains: RNase_HII (PF01351)

Associated metabolites:
Magnesium; Manganese

Gene Ontology:
Function: endoribonuclease activity; endonuclease activity; nuclease activity; endoribonuclease activity, producing 5'-phosphomonoesters; ribonuclease h activity; rna binding; hydrolase activity, acting on ester bonds; binding; catalytic activity; hydrolase activity; nucleic acid binding
Process: rna metabolic process; metabolic process; cellular macromolecule metabolic process; macromolecule metabolic process

References:
PMID 14702039, PMID 15489334, PMID 18669648, PMID 9789007, PMID 16845400

Protein: Ribonuclease H2 subunit A (gene RNASEH2A, UniProt O75792, HMDBP02595, locus 19p13.2); also called AGS4, Aicardi-Goutieres syndrome 4 protein, RNase H(35), RNase H2 subunit A, RNase HI large subunit, Ribonuclease HI large subunit, Ribonuclease HI subunit A